Pathway: isopentenyl diphosphate biosynthesis via DXP pathway
Organism: Wolbachia pipientis wMel

Class: Isoprenoid biosynthesis

Sub-pathway: isopentenyl diphosphate from 1-deoxy-D-xylulose 5-phosphate
Step 1 of 6: 1-deoxy-D-xylulose 5-phosphate reductoisomerase, gene dxr (WD_0992), UniProt Q73GG3, EC 1.1.1.267
  1-deoxy-D-xylulose 5-phosphate + NADPH + H(+) => 2-C-methyl-D-erythritol 4-phosphate + NADP(+) [RHEA:13717]
  Cofactors: Mg(2+), Mn(2+)
  Evidence for the pathway: by sequence model
Step 2 of 6: Bifunctional enzyme IspD/IspF, gene ispDF (WD_1143), UniProt Q73G24, EC 2.7.7.60, 4.6.1.12
  2-C-methyl-D-erythritol 4-phosphate + CTP + H(+) = 4-CDP-2-C-methyl-D-erythritol + diphosphate [RHEA:13429]
  4-CDP-2-C-methyl-D-erythritol 2-phosphate = 2-C-methyl-D-erythritol 2,4-cyclic diphosphate + CMP [RHEA:23864]
  Cofactors: a divalent metal cation
  Function: Bifunctional enzyme that catalyzes the formation of 4-diphosphocytidyl-2-C-methyl-D-erythritol from CTP and 2-C-methyl-D-erythritol 4-phosphate (MEP) (IspD), and catalyzes the conversion of 4-diphosphocytidyl-2-C-methyl-D-erythritol 2-phosphate (CDP-ME2P) to 2-C-methyl-D-erythritol 2,4-cyclodiphosphate (ME-CPP) with a corresponding release of cytidine 5-monophosphate (CMP) (IspF).
  Evidence for the pathway: by sequence model
Step 3 of 6: 4-diphosphocytidyl-2-C-methyl-D-erythritol kinase, gene ispE (WD_0360), UniProt Q73I23, EC 2.7.1.148
  4-CDP-2-C-methyl-D-erythritol + ATP = 4-CDP-2-C-methyl-D-erythritol 2-phosphate + ADP + H(+) [RHEA:18437]
  Evidence for the pathway: by sequence model
Step 4 of 6: Bifunctional enzyme IspD/IspF, gene ispDF (WD_1143), UniProt Q73G24, EC 2.7.7.60, 4.6.1.12
  2-C-methyl-D-erythritol 4-phosphate + CTP + H(+) = 4-CDP-2-C-methyl-D-erythritol + diphosphate [RHEA:13429]
  4-CDP-2-C-methyl-D-erythritol 2-phosphate = 2-C-methyl-D-erythritol 2,4-cyclic diphosphate + CMP [RHEA:23864]
  Cofactors: a divalent metal cation
  Evidence for the pathway: by sequence model
Step 5 of 6: 4-hydroxy-3-methylbut-2-en-1-yl diphosphate synthase (flavodoxin), gene ispG (WD_0116), UniProt Q73IP1, EC 1.17.7.3
  (2E)-4-hydroxy-3-methylbut-2-enyl diphosphate + oxidized [flavodoxin] + H2O + 2 H(+) = 2-C-methyl-D-erythritol 2,4-cyclic diphosphate + reduced [flavodoxin] [RHEA:43604]
  Cofactors: [4Fe-4S] cluster
  Function: Converts 2C-methyl-D-erythritol 2,4-cyclodiphosphate (ME-2,4cPP) into 1-hydroxy-2-methyl-2-(E)-butenyl 4-diphosphate.
  Evidence for the pathway: by sequence model
Step 6 of 6: 4-hydroxy-3-methylbut-2-enyl diphosphate reductase, gene ispH (WD_1274), UniProt Q73FQ1, EC 1.17.7.4
  isopentenyl diphosphate + 2 oxidized [2Fe-2S]-[ferredoxin] + H2O = (2E)-4-hydroxy-3-methylbut-2-enyl diphosphate + 2 reduced [2Fe-2S]-[ferredoxin] + 2 H(+) [RHEA:24488]
  dimethylallyl diphosphate + 2 oxidized [2Fe-2S]-[ferredoxin] + H2O = (2E)-4-hydroxy-3-methylbut-2-enyl diphosphate + 2 reduced [2Fe-2S]-[ferredoxin] + 2 H(+) [RHEA:24825]
  Cofactors: [4Fe-4S] cluster
  Evidence for the pathway: by sequence model
